Porphobilinogen deaminase (gene HMBS, UniProt Q2KIN5, BMDBP00110)

Organism: Bos taurus
Type: enzyme
EC: 2.5.1.61
General function: Coenzyme transport and metabolism
Specific function: Tetrapolymerization of the monopyrrole PBG into the hydroxymethylbilane pre-uroporphyrinogen in several discrete steps.

Reactions
4 Porphobilinogen + Water => Hydroxymethylbilane + 4 Ammonia

Pathways
Coproporphyrinogen-III from 5-aminolevulinate: step 2/4; Porphyrin Metabolism (SMP0087243); Porphyrin-containing compound metabolism; Protoporphyrin-IX biosynthesis

Associated metabolites
Porphobilinogen; Hydroxymethylbilane